Inositol phosphate metabolism in an organism that the file does not name
Subsystem of OptFlux repository model iCyc792, a genome-scale metabolic model of an organism that the file does not name. It holds 2 reactions and 1 gene.
The model file names no subsystems; reactions are grouped by the subsystem or pathway that their identifiers have in BiGG, VMH, KEGG or MetaCyc, so a group may be only a fragment of its pathway.

- H2O + Inositol 4-phosphate -> H+ + Phosphate + L-Inositol in the cytosol. myo-Inositol 4-phosphate phosphahydrolase (EC 3.1.3.25), encoded by PCC7424_0511.
- H2O + Inositol 1-phosphate <-> H+ + Phosphate + L-Inositol in the cytosol. myo-Inositol 1-phosphate phosphahydrolase (EC 3.1.3.25), encoded by PCC7424_0511.